Immune mediators in the brain and peripheral tissues in autism spectrum disorder
Immune mediators in the brain and peripheral tissues in autism spectrum disorder. Myka L. Estes, et al. Nat Rev Neurosci. ;16(8):469-486. PMC5650494, F3

Immune and neuronal receptor signaling activate molecular pathways, which feed into the mTOR pathway and activate MEF2-dependent transcriptional regulation. These central signalling pathways may become dysregulated through genetic mutations or environmental exposures associated with ASD and thereby alter neural development and function. mTOR activity regulates numerous processes including protein synthesis, mitochondrial function, lipid synthesis, cell growth and proliferation, synaptic plasticity, neurogenesis, neuronal cell death, ion channel expression and cytoskeletal dynamics. Importantly, mTORC1 regulates the synthesis of glutamatergic receptors and protein products, including SHANK, SAPAP, neuroligins, AMPA and NMDA receptor subunits, many of which are genetically associated with ASD. Mutations in the genes that cause most of the syndromic forms of ASD—FMR1, NF1, PTEN, and TCS1/2—disrupt components of the mTOR signaling pathway. The MEF2 transcription factor is also implicated in ASD. MEF2C haploinsufficiency syndrome is characterized by ASD-like behaviors, perhaps through the function of MEF2 in regulating transcription during synapse formation and elimination. MEF2 also likely regulates the expression of cytokine receptors in a positive or negative feedback loop, since the promoters of some cytokine receptors (like Il1rapl1, for example) contain a MEF2 binding motif. MEF2 is also a target of the splicing regulator A2BP1—the central gene in a synaptic module identified in a transcriptome analysis of brain tissue from individuals with ASD. Green fill indicates protein products of genes associated with ASD.

Candidate Homo sapiens genes, from OCR of the figure and alias matching: PTEN, TSC1, TSC2, EIF4E, RHEB, PCDH10
Candidate Mus musculus genes, from OCR of the figure and alias matching: Pten, Tsc1, Tsc2, Eif4e, Rheb, Pcdh10
